PNP (Homo sapiens): relations recorded in PathBank
Pathway Commons derived these pairs by rule from the database's reactions. Any PMIDs belong to those reactions, and may not test the pair.

PNP catalyses a step that follows the step catalysed by AHCY [PMID 2596825, 6087295, 9305963, 12590576].
PNP catalyses a step that precedes the step catalysed by PGM1 [PMID 6087295, 9030766, 9305963, 14704851, 14706628].